Reaction catalysed:
- an NDP-alpha-D-glucose + [(1->4)-alpha-D-glucosyl](n) = [(1->4)-alpha-D-glucosyl](n+1) + a ribonucleoside 5'-diphosphate + H(+)
Rhea reactions: an NDP-alpha-D-glucose + [(1->4)-alpha-D-glucosyl](n) = [(1->4)-alpha-D-glucosyl](n+1) + a ribonucleoside 5'-diphosphate + H(+) (RHEA:15873)
Pathways recorded on its proteins:
- Glycan biosynthesis; starch biosynthesis (17)

Swiss-Prot proteins (17 in 16 organisms):
- Aegilops tauschii subsp. strangulata (Goatgrass): P84766
- Arabidopsis thaliana (Mouse-ear cress): GBSS1 (Q9MAQ0)
- Fagopyrum esculentum (Common buckwheat) (Polygonum fagopyrum): P84633
- Hordeum vulgare (Barley): Q8LL05, WAXY (P09842)
- Ipomoea batatas (Sweet potato) (Convolvulus batatas): WAXY (Q42857)
- Manihot esculenta (Cassava) (Jatropha manihot): WAXY (Q43784)
- Oryza glaberrima (African rice): WAXY (Q42968)
- Oryza sativa (Rice): WAXY (P0C585)
- Oryza sativa subsp. indica (Rice): WAXY (A2Y8X2)
- Oryza sativa subsp. japonica (Rice): WAXY (Q0DEV5)
- Pisum sativum (Garden pea) (Lathyrus oleraceus): Q43092
- Secale cereale (Rye): P84765
- Solanum tuberosum (Potato): WAXY (Q00775)
- Sorghum bicolor (Sorghum) (Sorghum vulgare): WAXY (Q43134)
- Triticum aestivum (Wheat): WAXY (P27736)
- Zea mays (Maize): WAXY (P04713)

This is EC 2.4.1.242, NDP-glucose--starch glucosyltransferase.
Other names: GBSS; GBSSI; GBSSII; granule-bound starch synthase; granule-bound starch synthase I; granule-bound starch synthase II; NDPglucose-starch glucosyltransferase; starch granule-bound nucleoside diphosphate glucose-starch glucosyltransferase; starch synthase II; waxy protein
Class: Transferases (EC 2.-.-.-) > Glycosyltransferases (EC 2.4.-.-) > Hexosyltransferases (EC 2.4.1.-)
Comments:
- Unlike EC 2.4.1.11 and EC 2.4.1.21 which use UDP-glucose and ADP-glucose, respectively, this enzyme can use either UDP- or ADP-glucose.
- Mutants that lack the Wx (waxy) allele cannot produce this enzyme, which plays an important role in the normal synthesis of amylose.
- In such mutants, only amylopectin is produced in the endosperm or pollen.
